Participants:
- 1-tetradecanoyl-sn-glycero-3-phosphocholine [1-myristoyl-sn-glycero-3-phosphocholine]: CHEBI:64489; formula C22H46NO7P, charge 0; SMILES CCCCCCCCCCCCCC(=O)OC[C@@H](O)COP(=O)([O-])OCC[N+](C)(C)C
- 1',3'-bis-[1,2-di-(9Z,12Z-octadecadienoyl)-sn-glycero-3-phospho]-glycerol [tetralinoleoyl cardiolipin(2−)]: CHEBI:83581; formula C81H140O17P2, charge -2; SMILES CCCCC/C=C\C/C=C\CCCCCCCC(=O)OC[C@H](COP(=O)([O-])OCC(O)COP(=O)([O-])OC[C@@H](COC(=O)CCCCCCC/C=C\C/C=C\CCCCC)OC(=O)CCCCCCC/C=C\C/C=C\CCCCC)OC(=O)CCCCCCC/C=C\C/C=C\CCCCC
- 1-tetradecanoyl-2-(9Z,12Z-octadecadienoyl)-sn-glycero-3-phosphocholine [1-tetradecanoyl-2-[(9Z,12Z)-octadecadienoyl]-sn-glycero-3-phosphocholine]: CHEBI:86094; formula C40H76NO8P, charge 0; SMILES CCCCC/C=C\C/C=C\CCCCCCCC(=O)O[C@H](COC(=O)CCCCCCCCCCCCC)COP(=O)([O-])OCC[N+](C)(C)C
- 1'-[1,2-di-(9Z,12Z-octadecadienoyl)-sn-glycero-3-phospho]-3'-[1-(9Z,12Z-octadecadienoyl)-sn-glycero-3-phospho]-glycerol [trilinoleoyl 2-monolysocardiolipin(2−)]: CHEBI:83580; formula C63H110O16P2, charge -2; SMILES CCCCC/C=C\C/C=C\CCCCCCCC(=O)OC[C@@H](O)COP(=O)([O-])OCC(O)COP(=O)([O-])OC[C@@H](COC(=O)CCCCCCC/C=C\C/C=C\CCCCC)OC(=O)CCCCCCC/C=C\C/C=C\CCCCC
Reaction SMILES (left to right): [H][C@@](O)(COC(=O)CCCCCCCCCCCCC)COP(=O)([O-])OCC[N+](C)(C)C.CCCCC/C=C\C/C=C\CCCCCCCC(=O)OC[C@H](COP(=O)([O-])OCC(O)COP(=O)([O-])OC[C@@H](COC(=O)CCCCCCC/C=C\C/C=C\CCCCC)OC(=O)CCCCCCC/C=C\C/C=C\CCCCC)OC(=O)CCCCCCC/C=C\C/C=C\CCCCC>>CCCCC/C=C\C/C=C\CCCCCCCC(=O)O[C@H](COC(=O)CCCCCCCCCCCCC)COP(=O)([O-])OCC[N+](C)(C)C.CCCCC/C=C\C/C=C\CCCCCCCC(=O)OC[C@@H](O)COP(=O)([O-])OCC(O)COP(=O)([O-])OC[C@@H](COC(=O)CCCCCCC/C=C\C/C=C\CCCCC)OC(=O)CCCCCCC/C=C\C/C=C\CCCCC
Status: approved, chemically balanced.

Enzymes curated in Swiss-Prot (1 proteins, 1 organisms):
- Drosophila melanogaster (Fruit fly): Taz, Tafazzin (Q9V6G5; physiological direction left-to-right and right-to-left; experimental; PMID:22941046)

Literature: PMID:22941046

These participants make up RHEA:67488: 1-tetradecanoyl-sn-glycero-3-phosphocholine + 1',3'-bis-[1,2-di-(9Z,12Z-octadecadienoyl)-sn-glycero-3-phospho]-glycerol = 1-tetradecanoyl-2-(9Z,12Z-octadecadienoyl)-sn-glycero-3-phosphocholine + 1'-[1,2-di-(9Z,12Z-octadecadienoyl)-sn-glycero-3-phospho]-3'-[1-(9Z,12Z-octadecadienoyl)-sn-glycero-3-phospho]-glycerol
Specific form of: 1'-[1,2-diacyl-sn-glycero-3-phospho],3'-[1-acyl-sn-glycero-3-phospho]-glycerol + a 1,2-diacyl-sn-glycero-3-phosphocholine = a cardiolipin + a 1-acyl-sn-glycero-3-phosphocholine (RHEA:33731)
